Candidate Homo sapiens genes, from OCR of the figure and alias matching: LPO, BAX, CASP3, CASP9

Caption: Continuation of the processes described in A. After sufficient inactivation of catalase molecules, the concentration of free H2O2 is sufficiently high to allow for HOCl formation through peroxidase (POD) (#1 - #3). HOCl then interacts with superoxide anions, resulting in the generation of hydroxl radicals (#4). This leads to lipid peroxidation (#5), which, at this points remains still without apoptosis-inducing effect due to the activity of glutathione peroxidase/GSH (#6). Due to extensive inactivation of catalase (#7), continuous intrusion of H2O2 causes further depletion of GSH (#7, #8). Under certain conditions, NO/peroxynitrite signaling will lead to lipid peroxidation (#9 - #12).B. As soon as the intracellular GSH level is sufficiently depleted by constant influx of H2O2, lipid peroxidation has a chance to trigger the mitochondrial pathway of apoptosis (#1 - #7), as described in Bauer, 2017 a. Sphingomyelinase (SMAse), cytochrome C (Cyt c), APAF and procaspases/caspases-9 and -3 have essential functions during execution of apoptosis.In vivo, the completion of these steps has a good chance to act as immunogenic cell death and to trigger a subsequent T cell-dependent antitumor mechanism.
Paper: The synergistic effect between hydrogen peroxide and nitrite, two long-lived molecular species from cold atmospheric plasma, triggers tumor cells to induce their own cell death. Georg Bauer. Redox Biol. 2019 Sep;26:101291. PMC6831866, F20
Pathway figure: Continuation of the processes described in A
